wogonin
Homo sapiens, Comparative Toxicogenomics Database, MeSH C085514

Wogonin results in increased expression of protein:
- CDKN1A, CDKN2A, CXCL8, GLB1, H2AX, IL6 (PMID 32671444)
- CDKN1B, GFAP (PMID 23872260)
- BAX (PMID 20570612)
- TP53 (PMID 21457722)

Wogonin results in decreased expression of mRNA:
- AKT1, JUN, TNF, VEGFA (PMID 38134066)
- DPYD, UMPS (PMID 20570612)
- CYP1A1 (PMID 18451504)
- NAT1 (PMID 15816529)
- TXNRD2 (PMID 32671444)

Wogonin results in decreased expression of protein:
- CDK2, CDK4, CTNNB1 (PMID 23872260)
- CCNA2, CCND1 (PMID 21457722)
- MKI67, TXNRD2 (PMID 32671444)
- BCL2 (PMID 20570612)
- NAT1 (PMID 15816529)

Wogonin results in increased expression of mRNA:
- CDKN1A, CDKN2A, CXCL8, IL6 (PMID 32671444)
- CASP3 (PMID 38134066)
- TYMS (PMID 20570612)

Wogonin results in decreased activity of protein:
- CDK7, CDK9 (PMID 37515497)
- SLC22A6, SLC22A8 (PMID 32159797)
- UGT1A10, UGT1A8 (PMID 33440186)

Wogonin results in decreased phosphorylation of protein:
- MAPK1, MAPK3 (PMID 21295103)
- AKT1 (PMID 38134066)
- STAT3 (PMID 32671444)

Wogonin results in increased secretion of protein:
- CXCL8, IL6 (PMID 32671444)

Wogonin results in increased activity of protein:
- CASP3 (PMID 20570612)

Wogonin results in increased expression of protein modified form:
- CTNNB1 (PMID 23872260)

Wogonin results in decreased expression of protein modified form:
- GSK3B (PMID 23872260)

Wogonin results in increased susceptibility to protein:
- INS (PMID 28854906)

Wogonin results in increased phosphorylation of protein:
- RELA (PMID 32671444)

Interactions in context:
- wogonin inhibits the reaction [Hydrogen Peroxide results in increased uptake of ALB protein] (PMID 23246481)
- [wogonin co-treated with Fluorouracil] results in increased expression of BAX protein (PMID 20570612)
- [wogonin co-treated with Fluorouracil] results in decreased expression of BCL2 protein (PMID 20570612)
- [wogonin co-treated with Fluorouracil] results in increased activity of CASP3 protein (PMID 20570612)
- wogonin inhibits the reaction [Anisomycin results in increased phosphorylation of CAV1 protein] (PMID 23246481)
- wogonin inhibits the reaction [Hydrogen Peroxide results in increased phosphorylation of CAV1 protein] (PMID 23246481)
- Lithium Chloride inhibits the reaction [wogonin results in decreased expression of CTNNB1 protein] (PMID 23872260)
- wogonin affects the reaction [Benzo(a)pyrene affects the activity of CYP1A1 protein] (PMID 37515497)
- wogonin inhibits the reaction [Benzo(a)pyrene results in increased expression of CYP1A1 protein] (PMID 37515497)
- wogonin inhibits the reaction [Tetrachlorodibenzodioxin results in increased expression of CYP1A1 mRNA] (PMID 18451504)
- wogonin results in decreased expression of and results in decreased activity of CYP1A1 protein (PMID 37515497)
- Lithium Chloride inhibits the reaction [wogonin results in increased expression of GFAP protein] (PMID 23872260)
- wogonin inhibits the reaction [Benzo(a)pyrene results in increased expression of H2AX protein] (PMID 37515497)
- wogonin inhibits the reaction [Tetradecanoylphorbol Acetate results in increased phosphorylation of MAPK1 protein] (PMID 21295103)
- wogonin inhibits the reaction [Tetradecanoylphorbol Acetate results in increased phosphorylation of MAPK3 protein] (PMID 21295103)
- wogonin results in decreased expression of and results in decreased activity of MMP2 protein (PMID 21295103)
- wogonin inhibits the reaction [Tetradecanoylphorbol Acetate results in increased expression of and results in increased activity of MMP9 protein] (PMID 21295103)
- wogonin results in decreased expression of and results in decreased activity of MMP9 protein (PMID 21295103)
- wogonin inhibits the reaction [PKM protein results in increased metabolism of Phosphoenolpyruvate] (PMID 25388478)
- wogonin inhibits the reaction [Tetradecanoylphorbol Acetate results in increased localization of PRKCI protein] (PMID 21295103)
- [wogonin results in decreased activity of SLC22A6 protein] which results in increased susceptibility to and results in increased activity of aristolochic acid I (PMID 32159797)
- [wogonin results in decreased activity of SLC22A8 protein] which results in increased susceptibility to and results in increased activity of aristolochic acid I (PMID 32159797)
- [wogonin co-treated with Fluorouracil] results in increased expression of TYMS mRNA (PMID 20570612)
- Fluorouracil inhibits the reaction [wogonin results in decreased expression of UMPS mRNA] (PMID 20570612)

Effects on cell and tissue processes:
- Acetylcysteine inhibits the reaction [wogonin results in increased beta-galactosidase activity], in Breast, Cell Line, Tumor (PMID 32671444)
- wogonin results in increased beta-galactosidase activity, in Breast, Cell Line, Tumor (PMID 32671444)
- wogonin results in decreased cellular metabolic process, in Breast, Cell Line, Tumor (PMID 32671444)
- wogonin inhibits the reaction [IL1B protein results in increased cellular response to DNA damage stimulus], in Chondrocytes (PMID 28688942)
- CYP1A1 protein inhibits the reaction [wogonin inhibits the reaction [Benzo(a)pyrene results in increased DNA catabolic process, endonucleolytic]], in Lung, Epithelial Cells (PMID 37515497)
- wogonin inhibits the reaction [Benzo(a)pyrene results in increased DNA catabolic process, endonucleolytic], in Lung, Epithelial Cells, Cell Line (PMID 37515497)
- wogonin inhibits the reaction [[Benzo(a)pyrene results in increased DNA catabolic process, endonucleolytic] which results in increased expression of H2AX protein], in Lung, Epithelial Cells, Cell Line (PMID 37515497)
- [INS protein co-treated with wogonin] results in increased fat cell differentiation, in 3T3-L1 Cells (PMID 28854906)
- wogonin results in increased fat cell differentiation, in 3T3-L1 Cells (PMID 28854906)
- wogonin results in decreased histone H3-K9 acetylation, in Breast, Cell Line, Tumor (PMID 32671444)
- wogonin results in increased histone H3-K9 trimethylation, in Breast, Cell Line, Tumor (PMID 32671444)
- wogonin affects negative regulation of cell population proliferation, in Brain, Cell Line, Tumor (PMID 23872260)
- wogonin results in increased negative regulation of cell population proliferation, in Ovary, Epithelial Cells, Cell Line, Tumor (PMID 38134066)
- wogonin results in increased negative regulation of mitotic cell cycle, in Brain, Cell Line, Tumor (PMID 23872260)
- wogonin results in increased negative regulation of phosphatidylinositol 3-kinase signaling, in Ovary, Epithelial Cells, Cell Line, Tumor (PMID 38134066)
- wogonin affects positive regulation of cell death, in Brain, Cell Line, Tumor (PMID 23872260)
- wogonin affects positive regulation of cell differentiation, in Brain, Cell Line, Tumor (PMID 23872260)
- Acetylcysteine inhibits the reaction [[wogonin affects reactive oxygen species metabolic process] which results in increased abundance of Reactive Oxygen Species], in Breast, Cell Line, Tumor (PMID 32671444)
- wogonin affects reactive oxygen species metabolic process, in Breast, Cell Line, Tumor (PMID 32671444)
- [wogonin affects reactive oxygen species metabolic process] which results in increased abundance of Reactive Oxygen Species, in Breast, Cell Line, Tumor (PMID 32671444)
- wogonin inhibits the reaction [[Benzo(a)pyrene affects reactive oxygen species metabolic process] which results in increased abundance of Reactive Oxygen Species], in Lung, Epithelial Cells, Cell Line, Intracellular Space (PMID 37515497)
- wogonin affects regulation of canonical Wnt signaling pathway, in Brain, Cell Line, Tumor (PMID 23872260)
- wogonin affects regulation of protein kinase B signaling, in Brain, Cell Line, Tumor (PMID 23872260)
